Relations of Homo sapiens UFL1 in PhosphoSitePlus, through Pathway Commons

UFL1 has its phosphorylation controlled by ATM [PMID 20562096, 21983960, 24719451, 30886146].